Regulator: DMAP1 (DNA methyltransferase 1 associated protein 1)
Species: Homo sapiens
Database: CollecTRI2
Regulator class: DNA-binding transcription factor
Content: signed links from curated resources and from text mining of abstracts (ExTRI2); counts in brackets are statements of an increase or a decrease

Activated targets (4):
- ATM (ATM serine/threonine kinase): ExTRI2, TRRUST (2 up, 0 down); PMID 23318425
- BAX (BCL2 associated X, apoptosis regulator): ExTRI2, TRRUST; PMID 24559687
- CDKN1A (cyclin dependent kinase inhibitor 1A): ExTRI2, TRRUST, NTNU Curated (2 up, 0 down); PMID 24559687
- DNMT1 (DNA methyltransferase 1): ExTRI2, TRRUST (2 up, 0 down); PMID 20864525, 31838136

Repressed targets (3):
- BCL2L1 (BCL2 like 1): ExTRI2; PMID 30553276
- MGMT (O-6-methylguanine-DNA methyltransferase): ExTRI2; PMID 30542120
- NR3C1 (nuclear receptor subfamily 3 group C member 1): ExTRI2; PMID 14978102

Targets with no sign in the literature, given a positive sign by the database's default rules (2):
- CDH1 (cadherin 1): ExTRI2; PMID 21846773
- JARID2 (jumonji and AT-rich interaction domain containing 2): ExTRI2; PMID 35345359
